Relations of Homo sapiens LMNA in Comparative Toxicogenomics Database, through Pathway Commons
Gene-to-gene relations here were derived automatically, often by joining two papers through a shared chemical. They need not mean that one gene acts on the other.

LMNA changes the state of TP53.
LMNA controls expression of CYP1A1 [PMID 12761348].
LMNA has its expression controlled by ESR1 [PMID 20884965]; ESR2 [PMID 20884965]; FGF2 [PMID 37664457]; INS [PMID 28628672]; NOG [PMID 27188386]; PPARA [PMID 19710929].
LMNA has its state changed by ABCB1 [PMID 15861398, 18840609]; ABCG2 [PMID 18840609, 19232821]; AKR1B1 [PMID 18840609, 37257577]; BAX [PMID 16518869]; CASP6 [PMID 8655646, 8663580, 11953316]; CYP2A6 [PMID 11376561, 18212800, 18497562]; FADD [PMID 12482751]; GCLC [PMID 18556457, 28229933]; IFNA1 [PMID 16568373, 18497562]; IFNA13 [PMID 16568373, 18497562]; IFNG [PMID 16568373, 18497562]; OGA; SLC22A4 [PMID 18840609, 37453608]; SLC22A5 [PMID 18840609, 37453608]; SLC29A4 [PMID 18840609, 37453608]; SLC39A8 [PMID 18556457, 28229933]; SLC9A1 [PMID 18840609]; SLCO1B1 [PMID 16534140, 17644113]; SLCO1B3 [PMID 16534140, 17644113]; SP1 [PMID 18556457, 28229933]; TNFSF10 [PMID 11750847, 18497562]; TP53 [PMID 16518869].
LMNA is affected by (+)-Tetrandrine [PMID 31255635]; (-)-demecolcine [PMID 23649840]; 1-chloro-2,4-dinitrobenzene [PMID 29267982]; 14-Deoxy-11,12-didehydroandrographolide [PMID 22101062]; 17beta-estradiol [PMID 27026707]; 17beta-hydroxy-17-methylestra-4,9,11-trien-3-one [PMID 17152098]; 2-methylcholine [PMID 21179406]; 3-isobutyl-1-methyl-7H-xanthine [PMID 28628672]; 4,4'-sulfonyldiphenol [PMID 28628672, 34186270]; 5-fluorouracil [PMID 18497562]; Arsenic [PMID 25304211]; Bisphenol B [PMID 34186270]; CGP 52608 [PMID 28238834]; Copper [PMID 30911355]; Delta(9)-tetrahydrocannabinol [PMID 29691375]; FR900359 [PMID 37730182]; Gold [PMID 28433809]; Mercury [PMID 16823088]; N(alpha)-methyl-L-tryptophan [PMID 31054353]; N-methyl-4-phenylpyridinium [PMID 24675778]; Resveratrol [PMID 16518869, 17007014, 23217256]; Rosiglitazone [PMID 19556978]; Selenium [PMID 19244175]; Vincristine [PMID 23649840]; Vitamin E [PMID 19244175].
LMNA is affected by acetylsalicylic acid [PMID 17644113]; acrolein [PMID 32699268, 32845096]; aflatoxin B1 [PMID 30157460]; alpha-pinene [PMID 32699268]; aminoglutethimide [PMID 26102013]; aristolochic acid A [PMID 33212167]; atrazine [PMID 22378314]; azoxystrobin [PMID 33512557]; benzo[a]pyrene [PMID 19770486, 20097212, 22228805, 22610609, 24464499, 27901495 and 1 more]; benzo[e]pyrene [PMID 30157460]; bis(2-chloroethyl) sulfide [PMID 12482751, 19845377]; bis(2-ethylhexyl) phthalate [PMID 31163220]; bisphenol A [PMID 28628672, 37567409]; bisphenol F [PMID 34186270]; bortezomib [PMID 20110775]; butyric acid [PMID 34581912]; cadmium dichloride [PMID 28229933]; caffeine [PMID 35688186]; cannabidiol [PMID 30096889]; carbamazepine [PMID 25979313]; chelator [PMID 30911355]; chelerythrine [PMID 26124276]; chloromethylisothiazolinone [PMID 29267982]; cinnamaldehyde [PMID 29267982]; cisplatin [PMID 20540955, 22023808].
LMNA is affected by cobalt dichloride [PMID 19376846]; coumarin [PMID 35688186]; crocidolite asbestos [PMID 29553831]; cyclosporin A [PMID 21163907, 25562108]; decabromodiphenyl ether [PMID 24834073]; deoxycholic acid [PMID 17644113]; dexamethasone [PMID 28628672]; diazinon [PMID 22964155]; dopamine [PMID 24675778]; dorsomorphin [PMID 27188386]; doxorubicin [PMID 18840609]; enzyme inhibitor [PMID 23301498]; ethyl methanesulfonate [PMID 23649840]; fluvastatin [PMID 16996129]; formaldehyde [PMID 23649840]; genistein [PMID 20884965]; hydroquinone [PMID 17181942]; indometacin [PMID 28628672]; ivermectin [PMID 32959892]; lonafarnib [PMID 16996129]; lopinavir [PMID 18230615]; mercury dibromide [PMID 26272509, 27188386]; methapyrilene [PMID 30157460]; methotrexate [PMID 21678067]; methyl methanesulfonate [PMID 23649840].
LMNA is affected by microcystin RR [PMID 19111056]; nickel atom [PMID 23195993, 24768652]; ozone [PMID 32699268, 32845096]; phenylmercury acetate [PMID 26272509, 27188386]; picoxystrobin [PMID 33512557]; pirinixic acid [PMID 19710929]; poly(ethylene imine) [PMID 28433809]; ponatinib [PMID 22875613]; potassium dichromate [PMID 23718831]; pravastatin [PMID 20884875]; pyrimidifen [PMID 33512557]; quercetin [PMID 14750173, 15221776, 35688186]; quinoline [PMID 18645022]; ribonucleotide; ritonavir [PMID 18230615, 20884875]; rotenone [PMID 33512557]; sodium arsenite [PMID 28229933, 34032870]; sodium dichromate [PMID 17685462]; staurosporine [PMID 26124276]; sunitinib [PMID 31533062]; suramin [PMID 23217256]; tanespimycin [PMID 31370342]; tebufenpyrad [PMID 33512557]; trichostatin A [PMID 28542535]; tunicamycin [PMID 22378314].
LMNA is affected by valproic acid [PMID 17292431, 19136453, 25979313, 28001369, 29154799]; volatile organic compound [PMID 32699268]; zoledronic acid [PMID 16996129, 24714768].
LMNA is in a complex with RORA; SIRT1.